MNXR117490: RXN-12325.c

Reaction: (2E,6E,10E)-geranylgeraniol (MNXM1101171) + ATP (MNXM3) = H(+) (MNXM1) + ADP (MNXM40333) + (2E,6E,10E)-geranylgeranyl phosphate (MNXM8272)
Mass and charge balanced.
EC numbers: 2.7.1.-; 2.7.1.216 (farnesol kinase)

The same reaction in each source database:
- MetaCyc RXN-12325: ATP + geranylgeraniol => ADP + all-trans-geranyl-geranyl monophosphate + H+
- Rhea 61664: (2E,6E,10E)-geranylgeraniol + ATP = (2E,6E,10E)-geranylgeranyl phosphate + ADP + H(+)
- ModelSEED rxn22779 (RXN-12325.c): ATP + Geranylgeraniol = ADP + H+ + (2E,6E,10E)-geranylgeranyl monophosphate
